Pyocyanine (cpd01206) in ModelSEED biochemistry

formula C13H10N2O, charge 0, mass 212.0; SMILES Cn1c2cccc(=O)c-2nc2ccccc21; InChIKey YNCMLFHHXWETLD-UHFFFAOYSA-N

Synonyms: 1(5H)-phenazinone, 5-methyl-; 1-hydroxy-5-methylphenazin; 1-hydroxy-5-methylphenazin-5-ium; 5-methylphenazin-1(5H)-one; Reduced pyocyanine; Sanasin; Sanazin; pyocyanin

KEGG C01748; MetaCyc CPD-12847; ChEBI 62220

Formed in:
- NADH + O2 + 5-methylphenazine-1-carboxylic acid betaine <=> H2O + NAD + CO2 + Pyocyanine (rxn13896)
- NADH + O2 + H+ + 5-methyl-phenazine-1-carboxylate => H2O + NAD + CO2 + Pyocyanine (rxn22220, EC 1.14.13.-)